# C1b-C2b:*-*:C1c+C2b-C1c+C2b; C2y-C1y:*-*:C1y+C2b+C5x-C1y+C2b+C5x
KEGG reaction class RC01259 (atom-type changes at the reaction centre, the different atoms and the matched atoms)

Substrate-product pairs:
- Prostaglandin J2 / Delta-12-Prostaglandin J2

Reactions:
- Prostaglandin J2 <=> Delta-12-Prostaglandin J2 (R05058)

Pathways:
- Arachidonic acid metabolism (rn00590)
- Metabolic pathways (rn01100)
